MNXR185455: galactosylgalactosylxylosylprotein 3-beta-glucuronosyltransferase

Reaction: UDP = UDP-alpha-D-glucuronate + O(3)-(beta-D-galactosyl-(1->3)-beta-D-galactosyl-(1->4)-beta-D-xylosyl)-L-serine residue
Not balanced or not checked.
Compounds:
- UDP (MNXM1102128; chebi:58223), C9H11N2O12P2, charge -3, SMILES O=C1C=CN([C@@H]2O[C@H](COP(=O)([O-])OP(=O)([O-])[O-])[C@@H](O)[C@H]2O)C(=O)N1
- UDP-alpha-D-glucuronate (MNXM1104890; chebi:58052), C15H19N2O18P2, charge -3, SMILES O=C1C=CN([C@@H]2O[C@H](COP(=O)([O-])OP(=O)([O-])O[C@H]3O[C@H](C(=O)[O-])[C@@H](O)[C@H](O)[C@H]3O)[C@@H](O)[C@H]2O)C(=O)N1
- O(3)-(beta-D-galactosyl-(1->3)-beta-D-galactosyl-(1->4)-beta-D-xylosyl)-L-serine residue (MNXM730272; chebi:132090), C20H33NO16*2, charge 0, SMILES [*]N[C@@H](CO[C@@H]1OC[C@@H](O[C@@H]2O[C@H](CO)[C@H](O)[C@H](O[C@@H]3O[C@H](CO)[C@H](O)[C@H](O)[C@H]3O)[C@H]2O)[C@H](O)[C@H]1O)C([*])=O
EC numbers: 2.4.1.135 (galactosylgalactosylxylosylprotein 3-beta-glucuronosyltransferase)

The same reaction in each source database:
- ModelSEED rxn43956: UDPglucuronate + Gal-Gal-Xyl-Proteins = UDP + H+
